(3R)-hydroxy-(6Z,9Z,12Z,15Z,18Z)-tetracosapentaenoyl-CoA + NAD(+) = 3-oxo-(6Z,9Z,12Z,15Z,18Z)-tetracosapentaenoyl-CoA + NADH + H(+)
Rhea reaction RHEA:84383

Left side:
- (3R)-hydroxy-(6Z,9Z,12Z,15Z,18Z)-tetracosapentaenoyl-CoA [(3R,6Z,9Z,12Z,15Z,18Z)-3-hydroxytetracosapentaenoyl-CoA(4−)]: CHEBI:233764; formula C45H68N7O18P3S, charge -4; SMILES CCCCC/C=C\C/C=C\C/C=C\C/C=C\C/C=C\CC[C@@H](O)CC(=O)SCCNC(=O)CCNC(=O)[C@H](O)C(C)(C)COP(=O)([O-])OP(=O)([O-])OC[C@H]1O[C@@H](n2cnc3c(N)ncnc32)[C@H](O)[C@@H]1OP(=O)([O-])[O-]
- NAD(+) [NAD(1−)]: CHEBI:57540; formula C21H26N7O14P2, charge -1; SMILES NC(=O)c1ccc[n+]([C@@H]2O[C@H](COP(=O)([O-])OP(=O)([O-])OC[C@H]3O[C@@H](n4cnc5c(N)ncnc54)[C@H](O)[C@@H]3O)[C@@H](O)[C@H]2O)c1
Right side:
- 3-oxo-(6Z,9Z,12Z,15Z,18Z)-tetracosapentaenoyl-CoA [(6Z,9Z,12Z,15Z,18Z)-3-oxotetracosapentaenoyl-CoA(4−)]: CHEBI:76367; formula C45H66N7O18P3S, charge -4; SMILES CCCCC/C=C\C/C=C\C/C=C\C/C=C\C/C=C\CCC(=O)CC(=O)SCCNC(=O)CCNC(=O)[C@H](O)C(C)(C)COP(=O)([O-])OP(=O)([O-])OC[C@H]1O[C@@H](n2cnc3c(N)ncnc32)[C@H](O)[C@@H]1OP(=O)([O-])[O-]
- NADH [NADH(2−)]: CHEBI:57945; formula C21H27N7O14P2, charge -2; SMILES NC(=O)C1=CN([C@@H]2O[C@H](COP(=O)([O-])OP(=O)([O-])OC[C@H]3O[C@@H](n4cnc5c(N)ncnc54)[C@H](O)[C@@H]3O)[C@@H](O)[C@H]2O)C=CC1
- H(+) [hydron]: CHEBI:15378; formula H, charge 1; SMILES [H+]
Reaction SMILES (left to right): CCCCC/C=C\C/C=C\C/C=C\C/C=C\C/C=C\CC[C@@H](O)CC(=O)SCCNC(=O)CCNC(=O)[C@H](O)C(C)(C)COP(=O)([O-])OP(=O)([O-])OC[C@H]1O[C@@H](N2C=NC3=C2N=CN=C3N)[C@H](O)[C@@H]1OP(=O)([O-])[O-].NC(=O)C1=CC=C[N+]([C@@H]2O[C@H](COP(=O)([O-])OP(=O)([O-])OC[C@H]3O[C@@H](N4C=NC5=C4N=CN=C5N)[C@H](O)[C@@H]3O)[C@@H](O)[C@H]2O)=C1>>CCCCC/C=C\C/C=C\C/C=C\C/C=C\C/C=C\CCC(=O)CC(=O)SCCNC(=O)CCNC(=O)[C@H](O)C(C)(C)COP(=O)([O-])OP(=O)([O-])OC[C@H]1O[C@@H](N2C=NC3=C2N=CN=C3N)[C@H](O)[C@@H]1OP(=O)([O-])[O-].NC(=O)C1=CN([C@@H]2O[C@H](COP(=O)([O-])OP(=O)([O-])OC[C@H]3O[C@@H](N4C=NC5=C4N=CN=C5N)[C@H](O)[C@@H]3O)[C@@H](O)[C@H]2O)C=CC1.[H+]
Status: preliminary, chemically balanced.
Comment: Inferred from experimental evidence in parent RHEA:32711.
Specific form of: a very-long-chain (3R)-3-hydroxyacyl-CoA + NAD(+) = a very-long-chain 3-oxoacyl-CoA + NADH + H(+) (RHEA:78871)

Enzymes curated in Swiss-Prot (3 proteins, 3 organisms):
- Homo sapiens (Human): HSD17B4, Peroxisomal multifunctional enzyme type 2 (P51659; physiological direction left-to-right; curator inference; PMID:11734571)
- Mus musculus (Mouse): Hsd17b4, Peroxisomal multifunctional enzyme type 2 (P51660; physiological direction left-to-right; by similarity)
- Rattus norvegicus (Rat): Hsd17b4, Peroxisomal multifunctional enzyme type 2 (P97852; physiological direction left-to-right; by similarity)

Literature: PMID:35951481
